Ligands:
- bermekimab (antibody, binding, selective; pKd 10.7; human)
- lutikizumab (antibody, binding, selective; pKd 11.1; human; PMID 25764208)
- lutikizumab (antibody, binding, selective; pEC50 11.2; human; PMID 25764208)
- lutikizumab (antibody, binding; pKd 9.4; monkey; PMID 25764208)

Target: IL-1α